L-valine biosynthesis in Staphylococcus aureus (strain NCTC 8325 / PS 47)

Class: Amino-acid biosynthesis

Sub-pathway: L-valine from pyruvate
Step 2 of 4: Ketol-acid reductoisomerase (NADP(+)), gene ilvC (SAOUHSC_02284), UniProt Q2FWK4, EC 1.1.1.86
  (2R)-2,3-dihydroxy-3-methylbutanoate + NADP(+) = (2S)-2-acetolactate + NADPH + H(+) [RHEA:22068]
  (2R,3R)-2,3-dihydroxy-3-methylpentanoate + NADP(+) = (S)-2-ethyl-2-hydroxy-3-oxobutanoate + NADPH + H(+) [RHEA:13493]
  Cofactors: Mg(2+)
  Evidence for the pathway: by sequence model
Step 3 of 4: Dihydroxy-acid dehydratase, gene ilvD (SAOUHSC_02281), UniProt Q2FWK7, EC 4.2.1.9
  (2R)-2,3-dihydroxy-3-methylbutanoate => 3-methyl-2-oxobutanoate + H2O [RHEA:24809]
  (2R,3R)-2,3-dihydroxy-3-methylpentanoate => (S)-3-methyl-2-oxopentanoate + H2O [RHEA:27694]
  Cofactors: [2Fe-2S] cluster, Mg(2+)
  Evidence for the pathway: by sequence model
